Organisms with evidence: not recorded in this copy
Source: MetaCyc
The source copy stores no step order; order and directions below are inferred from shared metabolites.

Reactions in order:
1. N-acetyl-L-cysteine + H2O => L-cysteine + acetate (EC 3.5.1.-)
   enzyme: N-acetyl-L-cysteine deacetylase, gene not recorded
   follows step 4
2. L-cysteine + fumarate => S-(2-succinyl)-L-cysteine (spontaneous)
3. S-(2-succinyl)-L-cysteine + acetyl-CoA => N-acetyl-S-(2-succinyl)-L-cysteine + coenzyme A + H+ (EC 2.3.1.M101)
   enzyme: S-(2-succino)cysteine N-acetyltransferase, gene not recorded
4. N-acetyl-S-(2-succinyl)-L-cysteine + oxygen + NADH + H+ => oxaloacetate + N-acetyl-L-cysteine + NAD+ + H2O (EC 1.14.13.M85)
   enzyme: N-acetyl-S-(2-succinyl)-L-cysteine monooxygenase, gene not recorded

The pathway described above is: S-(2-succinyl)-L-cysteine degradation

Identifier: PWY8J2-25
Pathway class: Sulfur Compound Metabolism
Expected taxonomic range: Bacteria
